transcriptional activation of dbpb from mrna

Organism: Homo sapiens
Source: BioCarta (as imported by the Pathway Interaction Database) dbpbpathway

Steps (the source gives no order; links and order are inferred where one step's product is used by another):

(1) Transport
Reaction: dbpB (YBX1) [nucleus] => dbpB (YBX1) [cytoplasm]
Next: step 2

(2) Complex assembly
Reaction: dbpB (YBX1) [cytoplasm] + RNA strand => dbpB/RNA strand
Where:
  dbpB/RNA strand = complex of dbpB (YBX1), RNA strand
Next: step 3

(3) Complex assembly
Reaction: dbpB/RNA strand => dbpB 30kD [cytoplasm] + dbpB 20kD + RNA strand
Catalysed by: thrombofort (F2)
Next: step 2, step 4

(4)
Reaction: dbpB 30kD => dbpB 30kD {active}
Takes place in: cytoplasm
Catalysed by: Tyrosine Phosphatase
Next: step 5

(5) Transport
Reaction: dbpB 30kD {active} [cytoplasm] => dbpB 30kD {active} [nucleus]
Next: step 6, step 7

(6) Gene expression
Product: PROCR
Activated by: dbpB 30kD {active} [nucleus]

(7) Gene expression
Product: PDGF-beta (PDGFB)
Activated by: dbpB 30kD {active} [nucleus]

Participating genes (4): F2, PDGFB, PROCR, YBX1